hnf1a (ZFIN:ZDB-GENE-021206-12)
GO-CAM causal activity model. Organism: Danio rerio.

Annotated activities:
- hnf1a has DNA binding [sequence similarity: PMID 15302404]
- hnf1a has DNA-binding transcription factor activity [sequence similarity: PMID 15302404]
- hnf1a acts causally upstream of or within type B pancreatic cell development [mutant phenotype: PMID 26963759]
- hnf1a acts causally upstream of or within endocrine pancreas development [mutant phenotype: PMID 26963759]
- hnf1a has protein dimerization activity [sequence similarity: PMID 15302404]
Other statements:
- hnf1a (located in nucleus) [curator inference: PMID 15302404]